Organism: Homo sapiens
Type: enzyme
EC: 1.1.1.184
Location: Peroxisome
General function: Involved in oxidoreductase activity
Specific function: Reduces all-trans-retinal and 9-cis retinal. Can also catalyze the oxidation of all-trans-retinol with NADP as co-factor, but with much lower efficiency. Reduces alkyl phenyl ketones and alpha-dicarbonyl compounds with aromatic rings, such as pyrimidine-4-aldehyde, 3-benzoylpyridine, 4-benzoylpyridine, menadione and 4-hexanoylpyridine. Has no activity towards aliphatic aldehydes and ketones (By similarity).
Domains: adh_short (PF00106)

Reactions:
R-CHOH-R'+NADP = R-CO-R'+NADPH (experimental data)

Pathways:
Peroxisome (map04146); Retinol Metabolism (SMP00074); Retinol metabolism (map00830); Vitamin A Deficiency (SMP00336)

Associated metabolites:
NADP; NADPH; Menadione; Myristic acid; Genistein

Gene Ontology:
Biological process: cellular ketone metabolic process; oxidation-reduction process; alcohol metabolic process; steroid metabolic process; protein tetramerization
Cellular component: peroxisomal membrane; nucleus; mitochondrion
Function: catalytic activity; binding; oxidoreductase activity
Molecular function: nucleotide binding; alcohol dehydrogenase [NAD(P)+] activity; oxidoreductase activity; 3-keto sterol reductase activity; carbonyl reductase (NADPH) activity; oxidoreductase activity, acting on NADH or NADPH, quinone or similar compound as acceptor
Process: oxidation reduction; metabolic process

References:
PMID 14702039, PMID 15489334, PMID 12975309, PMID 10333503, PMID 15473316, PMID 17230527, PMID 12508121

Protein: Dehydrogenase/reductase SDR family member 4 (gene DHRS4, UniProt Q9BTZ2, HMDBP00076, locus 14q11.2); also called CR, NADPH-dependent carbonyl reductase/NADP-retinol dehydrogenase, NADPH-dependent retinol dehydrogenase/reductase, NRDR, PHCR, PSCD, Peroxisomal short-chain alcohol dehydrogenase, SCAD-SRL, Short-chain dehydrogenase/reductase family member 4, humNRDR